Pathway figure: Regulatory necrosis in traumatic brain injury
Paper: The role of regulatory necrosis in traumatic brain injury. Zhenyu Nie, et al. Front Mol Neurosci. 2022;15:1005422. PMC9622788, F2
Candidate Homo sapiens genes, from OCR of the figure and alias matching: ACE2, NEK7, AIM2, NLRP3, IL1B, GSDMD, PGAM5, TLR4

Caption: The pyroptosis involved in traumatic brain injury (TBI). After TBI occurs, the caspase-1 is mainly activated by NLRP3, AIM2, ASC, and other inflammasomes. The activated caspase-1 includes the IL-1β/18 lysed from the pro IL-1β, and the N-terminal segments of the GSDMD (GSDMD-NT) lysed from the Gasdermin D (GSDMD). The 2-BFI, JC124, Dex, ACE2, Artesunate, HIF-1α, and PGAM5 can alleviate the pyroptosis by inhibiting the inflammasomes. The VX765 can exert the neural protect function through the HMGB1/TLR4/NF-κB pathway. The Rhein, CORM-3, and H2 can inhibit the pyroptosis as well. The RS can activate the SIRT1 to inhibit the activation of NLRP3, thereby relieving the TBI. As the inhibitors of the Caspase-1, the Ac-YVAD-CMK and Ac-FLTD-CMK can inhibit the lysis of GSDMS and the oligomerization of ASC to alleviate the pyroptosis.
